Caption: Signaling pathway that regulates basal P-glycoprotein activity in brain capillaries. Agents that activate signaling at various points in the pathway are shown above each affected step. Identifying the molecular basis for sphingosine-1-phosphate (S1P) efflux from brain and spinal cord capillary endothelial cells (curved arrow) is the focus of the current study.
Paper: Mrp1 is essential for sphingolipid signaling to p-glycoprotein in mouse blood–brain and blood–spinal cord barriers. Tara A Cartwright, et al. J Cereb Blood Flow Metab. 2013 Mar;33(3):381-388. PMC3587808, Figure 1
Pathway figure: Signaling pathway that regulates basal P-glycoprotein activity in brain capillaries
